Thiamine diphosphate biosynthesis in Chlorobium limicola (strain DSM 245 / NBRC 103803 / 6330)

Class: Cofactor biosynthesis

Member: Phosphomethylpyrimidine synthase, gene thiC (Clim_1669), UniProt B3EE09, EC 4.1.99.17
  5-amino-1-(5-phospho-beta-D-ribosyl)imidazole + S-adenosyl-L-methionine = 4-amino-2-methyl-5-(phosphooxymethyl)pyrimidine + CO + 5'-deoxyadenosine + formate + L-methionine + 3 H(+) [RHEA:24840]
  Cofactors: [4Fe-4S] cluster
  Evidence for the pathway: by sequence model
Member: Thiazole synthase, gene thiG (Clim_0665), UniProt B3EH68, EC 2.8.1.10
  [ThiS sulfur-carrier protein]-C-terminal-Gly-aminoethanethioate + 2-iminoacetate + 1-deoxy-D-xylulose 5-phosphate = [ThiS sulfur-carrier protein]-C-terminal Gly-Gly + 2-[(2R,5Z)-2-carboxy-4-methylthiazol-5(2H)-ylidene]ethyl phosphate + 2 H2O + H(+) [RHEA:26297]
  Location: Cytoplasm
  Evidence for the pathway: by sequence model

Sub-pathway: thiamine phosphate from 4-amino-2-methyl-5-diphosphomethylpyrimidine and 4-methyl-5-(2-phosphoethyl)-thiazole
Step 1 of 1: Thiamine-phosphate synthase, gene thiE (Clim_1406), UniProt B3ED41, EC 2.5.1.3
  2-[(2R,5Z)-2-carboxy-4-methylthiazol-5(2H)-ylidene]ethyl phosphate + 4-amino-2-methyl-5-(diphosphooxymethyl)pyrimidine + 2 H(+) = thiamine phosphate + CO2 + diphosphate [RHEA:47844]
  2-(2-carboxy-4-methylthiazol-5-yl)ethyl phosphate + 4-amino-2-methyl-5-(diphosphooxymethyl)pyrimidine + 2 H(+) = thiamine phosphate + CO2 + diphosphate [RHEA:47848]
  4-methyl-5-(2-phosphooxyethyl)-thiazole + 4-amino-2-methyl-5-(diphosphooxymethyl)pyrimidine + H(+) = thiamine phosphate + diphosphate [RHEA:22328]
  Cofactors: Mg(2+)
  Evidence for the pathway: by sequence model
